Reaction catalysed:
- Endohydrolysis of (1->3)-alpha-D-glucosidic linkages in isolichenin, pseudonigeran and nigeran

Swiss-Prot proteins (3 in 2 organisms):
- Penicillium rubens (strain ATCC 28089 / DSM 1075 / NRRL 1951 / Wisconsin 54-1255) (Penicillium chrysogenum): PCH_Pc12g07500 (B6GX22)
- Schizosaccharomyces pombe (strain 972 / ATCC 24843) (Fission yeast): agn1 (O13716), agn2 (O94510)

This is EC 3.2.1.59, glucan endo-1,3-alpha-glucosidase.
Other names: endo-1,3-alpha-glucanase
Class: Hydrolases (EC 3.-.-.-) > Glycosylases (EC 3.2.-.-) > Glycosidases, i.e. enzymes hydrolyzing O- and S-glycosyl compounds (EC 3.2.1.-)
Comments:
- Products from pseudonigeran (1,3-alpha-D-glucan) are nigerose and alpha-D-glucose.
